Tefluthrin: biotransformation pathway (enviPath, EAWAG-SOIL)

Several metabolites were detected from the laboratory incubation of tefluthrin under aerobic conditions in non-sterile soil and levels of mineralisation were generally high. The maximum measured amount of any single metabolite was 7.1 % of applied radioactivity as Compound Ia. Compound Ia was formed in amounts >5 % at two consecutive timepoints in a single aerobic study. Volatile losses of tefluthrin were a maximum of 15.5 %, equivalent to an average loss by this route of 0.25 % per day at a temperature of 30 °C. Even though volatile losses were not measured in study 1 (Weissler M S and Bewick D W, 1985) recoveries of radioactivity for the granular treatment were never less than 94.8 % suggesting such losses were lower by this mode of application. The pattern of metabolism indicated by these studies is as shown in Figure B.8.1-2 below. Hydrolysis of the ester to the benzyl alcohol (Compound II - not detected) was followed by oxidation to give the benzoic acid, Compound III. Tefluthrin was also oxidised at the methyl group pendant to the phenyl ring giving the carboxylic acid, Compound V. It is not possible to determine whether the only other identified metabolite, the diacid Compound IV, arose from oxidation of Compound III or by hydrolysis and oxidation of Compound V. Compound Ia may be formed by direct hydrolysis either of tefluthrin or Compound V and further oxidises through to CO2. The intended use of tefluthrin as a sugar beet seed treatment involves application in spring on light soils where aerobic metabolism will take place. Under these conditions it is anticipated that degradation will be extensive, major metabolites will not build up and mineralisation will be a significant route of dissipation. Furthermore it is likely that volatile losses will be minimal in line with the findings for the granular application.